Kinase: Ptk2 (PTK2 protein tyrosine kinase 2)
Organism: Mus musculus
Source: PhosphoSitePlus kinase-substrate dataset
Notation: residue and position, then seven residues on each side, with modifiable residues in lower case

Substrates (9):
- Map3k7 (mitogen-activated protein kinase kinase kinase 7): S412 NGQPRRRsIQDLtVT (in vitro, human kinase); S412 NGQPRRRsIQDLtVT (in vivo)
- Cttn (cortactin): Y421 RPPssPIyEDAAPFK (in vivo); Y466 TyTSEPVyETTEAPG (in vivo); Y482 yQAEDDTyDGYESDL (in vivo); Y421 RPPssPIyEDAAPFK (in vitro, human kinase); Y466 TyTSEPVyETTEAPG (in vitro, human kinase)
- Bcar1 (breast cancer anti-estrogen resistance 1): Y668 EGGWMEDyDyVHLQG in CAS_C (in vitro)
- Wasl (WASP like actin nucleation promoting factor): Y253 RETSKVIyDFIEKTG in PBD (in vivo and in vitro)
- Cfl1 (cofilin 1, non-muscle): S3 _____MAsGVAVsDG (in vivo, human kinase)
- Tgfbr1 (transforming growth factor, beta receptor I): Y182 TTLKDLIyDMttsGs in TGF_beta_GS (in vivo, human kinase)
- Ptk2 (PTK2 protein tyrosine kinase 2): Y397 sVsEtDDyAEIIDEE (in vivo and in vitro); Y428 SGDETDDyAEIIDEE (in vivo); Y397 sVsEtDDyAEIIDEE (in vivo, human kinase); Y397 sVsEtDDyAEIIDEE (in vivo)
- Gsk3b (glycogen synthase kinase 3 beta): Y216 RGEPNVsyICsRYYR in Pkinase (in vivo)
- Epha2 (Eph receptor A2): Y773 EDDPEAtyTtsGGKI in PK_Tyr_Ser-Thr (in vivo)
